Disease: Aseptic meningitis
KEGG disease H01429
Category: Viral infectious disease; Nervous system disease

Aseptic meningitis is one of the most common inflammatory disorders of the meninges and includes all types of meningitis not due to pyogenic bacteria. It has a very broad etiology, including both viral and non-viral infections, drugs, malignancy, and systemic illness. Viral meningitis constitutes the most common cause of aseptic meningitis. Clinical manifestations include headache, fever, malaise, photophobia, and meningeal signs.

## Pathogens
  Non-polio human enteroviruses including:
  Echovirus
  Coxsackievirus
  Herpes simplex viruses including:
  Human alphaherpesvirus 1
  Human alphaherpesvirus 2
  Lymphocytic choriomeningitis mammarenavirus
  Mumps virus

## Parent group
  Enterovirus infection

## Classification
  Human diseases in ICD-11 classification > 01 Certain infectious or parasitic diseases > Non-viral and unspecified infections of the central nervous system > 1D01  Infectious meningitis, not elsewhere classified
  Genome-based classification of infectious diseases > Viral infections > Infections caused by -ssRNA viruses
  Infectious diseases by law in Japan [br08406.html]

## Cross-references
  ICD-11: 1D01.Y
  MeSH: D008582

## References
  Wright WF et al. Viral (aseptic) meningitis: A review. J Neurol Sci 398:176-183 (2019) doi:10.1016/j.jns.2019.01.050
  Kumar R. Aseptic meningitis: diagnosis and management. Indian J Pediatr 72:57-63 (2005) doi:10.1007/BF02760582
  Lee BE and Davies HD. Aseptic meningitis. Curr Opin Infect Dis 20:272-7 (2007) doi:10.1097/QCO.0b013e3280ad4672
